Organism: Mammalia
Source: CORUM 5.0

Subunits:
Ehd3
PACSIN2

Complex: Ehd3-PACSIN2 complex